Curated chemical-gene interactions, Comparative Toxicogenomics Database
Organism: Homo sapiens

The compound results in increased expression of mRNA:
- CYP3A4 (PMID 19230594)

Interactions in context:
- CYP2D6 protein results in increased metabolism of the compound (PMID 19230594)
- Ketoconazole inhibits the reaction [CYP2D6 protein results in increased metabolism of the compound] (PMID 19230594)
- Quinidine inhibits the reaction [CYP2D6 protein results in increased metabolism of the compound] (PMID 19230594)
- the compound inhibits the reaction [CYP2D6 protein results in increased metabolism of Metoprolol] (PMID 19230594)
- CYP3A4 protein results in increased metabolism of the compound (PMID 19230594)
- Ketoconazole inhibits the reaction [CYP3A4 protein results in increased metabolism of the compound] (PMID 19230594)
- Quinidine inhibits the reaction [CYP3A4 protein results in increased metabolism of the compound] (PMID 19230594)
- the compound inhibits the reaction [CYP3A4 protein results in increased metabolism of Midazolam] (PMID 19230594)
- the compound inhibits the reaction [CYP3A4 protein results in increased metabolism of Nifedipine] (PMID 19230594)

Compound: YM 758 (MeSH C530155)
